TUSC3: pathway-derived functional interactions
Reactome functional interaction network. Organism: Homo sapiens.

- TUSC3 is functionally linked, without direction, to [same complex] DAD1, DDOST, OST4, RPN1, RPN2, STT3B, TMEM258.